Canagliflozin (USAN/INN)
KEGG drug D09592
Also called: Canagliflozin hydrate (JAN); Invokana (TN)

## Properties
* Formula: (C24H25FO5S)2. H2O
* Exact mass: 906.2919
* Mol weight: 907.05

## Efficacy
* Antidiabetic, SGLT-2 inhibitor

## Diseases
* Type 2 diabetes mellitus

## Targets
* SLC5A2 (SGLT2)

## Metabolism
* Enzyme: UGT1A9, UGT2B4
* Transporter: ABCB1

## Interactions
* Transporter inhibition: ABCB1

## Class
* Antidiabetic agent
* DG02044  Hypoglycemic agent
* DG01794  SGLT2 inhibitor
* Metabolizing enzyme substrate
* DG02924  UGT substrate
* DG03188  UGT1A9 substrate
* DG03189  UGT2B4 substrate
* Transporter substrate
* DG01665  ABCB1 substrate
* Transporter inhibitor
* DG01622  ABCB1 inhibitor

## Classification
* Anatomical Therapeutic Chemical (ATC) classification > A ALIMENTARY TRACT AND METABOLISM > A10 DRUGS USED IN DIABETES > A10B BLOOD GLUCOSE LOWERING DRUGS, EXCL. INSULINS > A10BK Sodium-glucose co-transporter 2 (SGLT2) inhibitors > A10BK02 Canagliflozin
* USP drug classification > Blood Glucose Regulators > Antidiabetic Agents > Sodium-Glucose Co-Transporter 2 (SGLT2) Inhbitor > Canagliflozin
* USP drug classification > Cardiovascular Agents > Sodium-Glucose Co-transporter 2 (SGLT2) Inhibitors > Canagliflozin
* Therapeutic category of drugs in Japan > 3  Agents affecting metabolism > 39  Other agents affecting metabolism > 396  Antidiabetic agents > 3969  Others
* Drug groups > Antidiabetic agent > DG02044  Hypoglycemic agent > DG01794  SGLT2 inhibitor
* Drug groups > Metabolizing enzyme substrate > DG02924  UGT substrate > DG03188  UGT1A9 substrate
* Drug groups > Metabolizing enzyme substrate > DG02924  UGT substrate > DG03189  UGT2B4 substrate
* Drug groups > Transporter substrate > DG01665  ABCB1 substrate
* Drug groups > Transporter inhibitor > DG01622  ABCB1 inhibitor
* Drug classes > Antidiabetic agent > DG01794  SGLT2 inhibitor
* Drug classes > Antidiabetic agent > DG02044  Hypoglycemic agent
* Target-based classification of drugs > Transporters > Solute carrier family > SLC5 > SLC5A2 (SGLT2)
* New drug approvals in the USA [br08319.html] > New molecular entities and new therapeutic biological products
* New drug approvals in Europe [br08329.html] > European public assessment reports (EPAR) authorised medicine
* New drug approvals in Japan [br08318.html] > Drugs with new active ingredients
* New drug approvals in the USA, Europe and Japan [br08328.html] > Approval dates by FDA, EMA and PMDA
* Drug metabolizing enzymes and transporters [br08309.html] > Drug metabolizing enzymes
* Drug metabolizing enzymes and transporters [br08309.html] > Drug transporters

## Comment
* Phlorizin derivative
* Therapeutic category: 3969
* ATC code: A10BK02
* Product: D09592<JP/US>
* Product (mixture): D10587<US> D10897<JP>

## Cross-references
* CAS: 928672-86-0
* PubChem: 124490332
* ChEBI: 73272
* LigandBox: D09592
